Reaction: NADH (MNXM10) + Nepsilon-Lipoyllysine (MNXM168673) = Nepsilon-Dihydrolipoyllysine (MNXM168672) + NAD(+) (MNXM8)
Not balanced or not checked.
Compounds:
- NADH (MNXM10; chebi:57945), C21H27N7O14P2, charge -2, SMILES NC(=O)C1=CN([C@@H]2O[C@H](COP(=O)([O-])OP(=O)([O-])OC[C@H]3O[C@@H](N4C=NC5=C4N=CN=C5N)[C@H](O)[C@@H]3O)[C@@H](O)[C@H]2O)C=CC1
- Nepsilon-Lipoyllysine (MNXM168673; sabiorkM:28104)
- Nepsilon-Dihydrolipoyllysine (MNXM168672; sabiorkM:28105)
- NAD(+) (MNXM8; chebi:57540), C21H26N7O14P2, charge -1, SMILES NC(=O)C1=CC=C[N+]([C@@H]2O[C@H](COP(=O)([O-])OP(=O)([O-])OC[C@H]3O[C@@H](N4C=NC5=C4N=CN=C5N)[C@H](O)[C@@H]3O)[C@@H](O)[C@H]2O)=C1

The same reaction in each source database:
- SABIO-RK: NADH + H+ + Nepsilon-Lipoyllysine = NAD+ + Nepsilon-Dihydrolipoyllysine

Names: dihydrolipoyl dehydrogenase
EC numbers: 1.8.1.4 (dihydrolipoyl dehydrogenase)
Source identifiers: SABIO-RK 12888
MetaNetX MNXR131566
